One subsystem of Curated model of A. baumannii AB5075 (BioModels MODEL2406250009), a genome-scale metabolic model of Acinetobacter baumannii AB5075: 1 reaction and 2 genes.
The model assigns no subsystems; reactions are grouped by the KEGG pathway of their KEGG reaction, so a group may be only a fragment of its pathway.

reaction | equation | compartment | EC | gene rule | PMID
Tryptophan synthase (indoleglycerol phosphate) | C'-(3-Indolyl)-glycerol 3-phosphate -> Glyceraldehyde 3-phosphate + Indole | cytosol | 4.2.1.20, 4.1.2.8 | ABUW_0622 or ABUW_2138 | -

Subsystem: Benzoxazinoid biosynthesis